Pathway figure: Representative chemopreventive agents-induced activation of Nrf2/KEAP1/ARE signaling pathway and regulation of NQO1 gene
Paper: Implications of NQO1 in cancer therapy. Eun-Taex Oh, et al. BMB Rep. 2015 Nov;48(11):609-617. PMC4911202, F2
Automatic matches of the figure's words to Mus musculus gene names (unchecked): Cul3, Keap1, 106821731
